Target: clusterin
Class: protein
Family: Complement system regulators
Genes: human CLU; mouse Clu; rat Clu

Ligands:
sotevtamab (antibody, binding; pKd 8.4; human)